Nr2f6 (MGI:MGI:1352453)
Organism: Mus musculus
Type: Gene Ontology causal activity model

Annotated activities:
- Nr2f6 acts causally upstream of or within entrainment of circadian clock by photoperiod [mutant phenotype: PMID 15741322]
- Nr2f6 acts causally upstream of or within neuron development [mutant phenotype: PMID 15741322]
- Nr2f6 acts causally upstream of or within detection of temperature stimulus involved in sensory perception of pain [mutant phenotype: PMID 15741322]